SynGO synapse annotation of Eif4e
GO-CAM causal activity model. Organism: Mus musculus.
Rationale: Fig.1: "Immunolocalization of polyadenylation/translation factors in dendrites of cultured hippocampal neurons" - "Cultures of rat primary hippocampal neurons were probed with antibodies directed against PAP, the 100 kDa subunit of CPSF (CPSF100), Aurora, maskin and eIF4E (all of the antibodies have been used previously for immunolocalization; Hodgman et al., 2001), as well as those against synaptophysin and αCaMKII, which serve as synaptic markers. Figure 1A shows that immunoreactivity for all these polyadenylation/translation factors was evident in the cell body, and in some cases was distributed as puncta along the dendrites, which is similar to that observed for CPEB (Wu et al., 1998). " Fig.2: "Identification of polyadenylation/translation factors at the postsynaptic density (PSD)" - " All the other polyadenylation/translation factors were detected in the PSD, although only Aurora and maskin were enriched in that fraction (Figure 2A). Because PAP, CPSF100 and eIF4E are known to function in other regions of neurons, their lack of enrichment in the PSD was an expected result.". Experimental description: - "Cultures of rat hippocampal neurons were..." - "PSD fractions were prepared from 3-week-old mouse brain as ..."

Annotated activities:
1. activity of Eif4e [cell fractionation, cell-based assay, confocal microscopy, immunodetection assay, qualitative western immunoblotting: PMID 11980711]
   occurs in: postsynapse (part of glutamatergic synapse (part of hippocampal formation)) [PMID 11980711]

Gene products: Eif4e